Explain the mechanism of action of different biomarkers
Technologies in Biomarker Discovery for Animal Diseases: Mechanisms, Classification, and Diagnostic Applications. Salwa Eman, et al. Animals (Basel). 2025 Nov;15(21). PMC12609278, F4

Explain the mechanism of action of different biomarkers. (a) In non-alcoholic fatty liver disease (NAFLD), hepatocyte membrane compromise leads to the release of alanine aminotransferase (ALT) into the bloodstream. Elevated serum ALT serves as a biomarker for liver damage. (b) BRCA1/BRCA2: These genes encode proteins critical for DNA double-strand break repair via homologous recombination. Loss-of-function mutations in BRCA1 or BRCA2 impair this repair pathway, leading to genomic instability and increased cancer risk. (c) Integrated AD biomarkers: Alzheimer’s disease diagnosis employs an integrated approach. MRI detects structural brain changes. Cerebrospinal fluid (CSF) analysis measures altered levels of amyloid-beta and phosphorylated tau proteins. Genetic testing identifies risk alleles, such as in the APOE gene. (d) HbA1c: Hemoglobin A1c is formed through the non-enzymatic glycation of hemoglobin in red blood cells. Its concentration reflects average blood glucose levels over the preceding 2–3 months, making it a stable biomarker for long-term glycemic control in diabetes
